# BirA - Clostridia-3

Organism: Clostridia-3
Source: RegPrecise 3
Regulator type: Transcription factor
Regulation mode: repressor
Genomes: Dorea formicigenerans ATCC 27755 (2 genes); Dorea longicatena DSM 13814 (4 genes); Clostridium scindens ATCC 35704 (2 genes); Ruminococcus gnavus ATCC 29149 (2 genes); Clostridium bolteae ATCC BAA-613 (4 genes); Ruminococcus lactaris ATCC 29176 (2 genes); Bryantella formatexigens DSM 14469 (2 genes); Bacteroides pectinophilus ATCC 43243 (2 genes); Clostridium nexile DSM 1787 (1 genes); Eubacterium rectale ATCC 33656 (2 genes); Eubacterium eligens ATCC 27750 (2 genes); Roseburia intestinalis L1-82 (7 genes); Blautia hansenii DSM 20583 (2 genes); Clostridiales bacterium 1_7_47_FAA (3 genes)
Most common sites: TTGTAAAC-(16)-GTTGACAA, TTGTTAAC-(15)-GTTGACAA, TTGTTAAC-(15)-GTTGACAT, ATGTTAAC-(15)-GTTGACAA, TTGTTAAC-(16)-GTTGACAA, TTGTCAAC-(16)-GTTGACAT

Regulated gene orthologs, most conserved first:
- bioY (Substrate-specific component BioY of biotin ECF transporter): 11 of 14 genomes (DORFOR_03063, DORLON_00987, CLOSCI_02690, RUMGNA_01549, RUMLAC_01841, BRYFOR_01898, CLONEX_00515, EUBREC_3289, EUBELI_01172, ROSINTL182_00207, BLAHAN_02475)
- bioB (Biotin synthase (EC 2.8.1.6)): 9 of 14 genomes (DORFOR_03064, DORLON_02721, CLOSCI_01529, RUMGNA_00689, RUMLAC_00062, BACPEC_02754, EUBREC_0920, EUBELI_20420, ROSINTL182_04736)
- bioY2 (Substrate-specific component BioY of biotin ECF transporter): 3 of 14 genomes (CLOBOL_00884, BACPEC_02755, Cbac1_010100014196)
- PF06935 (Protein of unknown function DUF1284): 3 of 14 genomes (BRYFOR_01899, ROSINTL182_00208, BLAHAN_02474)
- bioD (Dethiobiotin synthetase (EC 6.3.3.3)): 2 of 14 genomes (DORLON_01235, ROSINTL182_04735)
- SSF54637 (Thioesterase/thiol ester dehydrase-isomerase): 2 of 14 genomes (CLOBOL_00883, Cbac1_010100014191)
- yhfS (Acetyl-CoA acetyltransferase (EC 2.3.1.9)): 2 of 14 genomes (CLOBOL_00885, Cbac1_010100014201)
- yhfT (Long-chain-fatty-acid--CoA ligase (EC 6.2.1.3)): 1 of 14 genomes (CLOBOL_00886)
- bioA (Adenosylmethionine-8-amino-7-oxononanoate aminotransferase (EC 2.6.1.62)): 1 of 14 genomes (ROSINTL182_04734)

Biological process: Biotin biosynthesis
Effector: Biotin
Regulator family: BirA
